HNRNPA0 (heterogeneous nuclear ribonucleoprotein A0)
Signalling relations curated in SPIKE. Organism: Homo sapiens.

- Member of: capped, methylated pre-mRNP:CBC complex (complex); Spliceosomal E Complex (complex); Spliceosomal active C complex with lariat containi (complex)
- Upstream: MAPKAPK2 activates (+) HNRNPA0 by phosphorylation [Reinhardt 2011, PMID 21173571]
- Downstream: HNRNPA0 activates (+) GADD45A by mrna stability [Reinhardt 2011, PMID 21173571]
- Interacts with: ATG12 (Y2H) [PMID 17145710, 17353931]; CCT3 (IP) [PMID 16169070]; MTNR1A (Y2H) [PMID 17145710]